3-methylundecanoyl-CoA (cpd41267) in ModelSEED biochemistry

formula C33H54N7O17P3S, charge -4; SMILES CCCCCCCCC(C)CC(=O)SCCNC(=O)CCNC(=O)[C@H](O)C(C)(C)COP(=O)([O-])OP(=O)([O-])OC[C@H]1O[C@@H](n2cnc3c(N)ncnc32)[C@H](O)[C@@H]1OP(=O)([O-])[O-]; InChIKey CEPVHZBZPCWHJZ-XIRPNGCASA-J

ChEBI 84183

Formed in:
- ATP + CoA + 3-methylundecanoate <=> PPi + AMP + 3-methylundecanoyl-CoA (rxn51868)
Consumed in:
- 2 H+ + 2 Malonyl-CoA + 3-methylundecanoyl-CoA <=> 3 CoA + 2 CO2 + 4-hydroxy-6-(2-methyldecyl)-pyran-2-one (rxn52173)
- 3 H+ + 3 Malonyl-CoA + 3-methylundecanoyl-CoA <=> 4 CoA + 3 CO2 + 4-hydroxy-6-(4-methyl-2-oxododecyl)pyran-2-one (rxn52187)
- O2 + 2-Oxoglutarate + 3-methylundecanoyl-CoA => CO2 + Succinate + 2-hydroxy-3-methylundecanoyl-CoA (rxn53842)